Amfr (MGI:MGI:1345634)
Organism: Mus musculus
Type: Gene Ontology causal activity model

Annotated activities:
- Amfr has ubiquitin protein ligase activity [GO_REF:0000008]
Other statements:
- Amfr (located in plasma membrane) [PMID 10456327]
- Amfr (part of protein-containing complex) [PMID 18468998]